Complex: Tiam1-Efnb1-Epha2 complex
Organism: Mus musculus
Source: CORUM 5.0

Subunits:
Efnb1
Epha2
Tiam1